SynGO synapse annotation of Oprd1
Organism: Rattus norvegicus
Type: Gene Ontology causal activity model
Rationale: The paper describes the subcellular localization of delta-type opioid receptors in the axon terminals of the cervical spinal cord. Figure 3 and 5a shows that in axon terminals, immunoreactivity is localized to the membranes and lumen of dense-core vesicles (Fig. 3) at the peripheral portion of the axon terminal, away from the synaptic specialization. Figure 3A shows labelling at segments of the axonal plasma membrane. Figure 3B and 5a show an axon terminal with immunoreactivity located along the dcv and a segment of the plasma membrane. The paper reports that in axon terminals, immunoperoxidase could also be localized to membranes of numerous small clear vesicles.. Experimental description: 'For light and electron microscopy, adult male Sprague-Dawley rats (200&300 gm) were deeply anesthetized with sodium pentobarbital (50 mg/kg i.p.) and perfused through the ascending aorta with 50 ml of 3.75% acrolein...'

Annotated activities:
1. activity of Oprd1 [electron microscopy, immunodetection assay: PMID 7666182]
   occurs in: synaptic vesicle membrane (part of spinal cord) [PMID 7666182]

Gene products: Oprd1